Left side:
- griseophenone C [griseophenone C(1−)]: CHEBI:193065; formula C16H15O6, charge -1; SMILES COc1cc([O-])c(C(=O)c2c(C)cc(O)cc2OC)c(O)c1
- FADH2 [FADH2(2−)]: CHEBI:58307; formula C27H33N9O15P2, charge -2; SMILES Cc1cc2c(cc1C)N(C[C@H](O)[C@H](O)[C@H](O)COP(=O)([O-])OP(=O)([O-])OC[C@H]1O[C@@H](n3cnc4c(N)ncnc43)[C@H](O)[C@@H]1O)c1[nH]c(=O)[nH]c(=O)c1N2
- chloride: CHEBI:17996; formula Cl, charge -1; SMILES [Cl-]
- O2 [dioxygen]: CHEBI:15379; formula O2, charge 0; SMILES O=O
Right side:
- griseophenone B [griseophenone B(2−)]: CHEBI:193066; formula C16H13ClO6, charge -2; SMILES COc1cc([O-])c(C(=O)c2c(C)cc(O)cc2OC)c([O-])c1Cl
- FAD [FAD(3−)]: CHEBI:57692; formula C27H30N9O15P2, charge -3; SMILES Cc1cc2nc3c(=O)[n-]c(=O)nc-3n(C[C@H](O)[C@H](O)[C@H](O)COP(=O)([O-])OP(=O)([O-])OC[C@H]3O[C@@H](n4cnc5c(N)ncnc54)[C@H](O)[C@@H]3O)c2cc1C
- H(+) [hydron]: CHEBI:15378; formula H, charge 1; SMILES [H+]
- 2 x H2O [water]: CHEBI:15377; formula H2O, charge 0; SMILES O
Reaction SMILES (left to right): COC1=CC(O)=C(C(=O)C2=C(C)C=C(O)C=C2OC)C([O-])=C1.CC1=CC2=C(C=C1C)N(C[C@H](O)[C@H](O)[C@H](O)COP(=O)([O-])OP(=O)([O-])OC[C@H]1O[C@@H](N3C=NC4=C3N=CN=C4N)[C@H](O)[C@@H]1O)C1=C(N2)C(=O)NC(=O)N1.[Cl-].O=O>>COC1=CC([O-])=C(C(=O)C2=C(C)C=C(O)C=C2OC)C([O-])=C1Cl.CC1=CC2=C(C=C1C)N(C[C@H](O)[C@H](O)[C@H](O)COP(=O)([O-])OP(=O)([O-])OC[C@H]1O[C@@H](N3C=NC4=C3N=CN=C4N)[C@H](O)[C@@H]1O)C1=NC(=O)[N-]C(=O)C1=N2.[H]O[H].[H]O[H].[H+]
Status: approved, chemically balanced.

Enzymes curated in Swiss-Prot (1 proteins, 1 organisms):
- Penicillium aethiopicum: gsfI, Flavin-dependent halogenase gsfI (D7PI14; physiological direction left-to-right; experimental; PMID:23978092)

Literature: PMID:23978092

These participants make up RHEA:73931: griseophenone C + FADH2 + chloride + O2 = griseophenone B + FAD + 2 H2O + H(+)
Cross-references: MetaCyc RXN-16536
